# Beta-fibrinogenase jerdofibrase (UniProt P0DMU1, HMDBP12148); also called Snake venom serine protease, SVSP

Organism: Protobothrops jerdonii
EC: 3.4.21.-
Specific function: Fibrin(ogen)olytic serine protease degrades Bbeta-chain of human fibrinogen (FGB) and shows a lower activity on Aa-chain (FGA). Also degrades fibrin directly. Releases fibrinopeptide B and a small amount of fibrinopeptide A. Has also be shown to catalyze the hydrolysis of some chromogenic substrates such as S2238, S2160, S2302 and S2251.

## Associated metabolites
Fibrinopeptide B; Fibrin

## Gene Ontology
Cellular component: extracellular region
Molecular function: serine-type peptidase activity; toxin activity

## References
PMID 11306131, PMID 12091097